Left side:
- galactitol 1-phosphate [galactitol 1-phosphate(2−)]: CHEBI:60083; formula C6H13O9P, charge -2; SMILES O=P([O-])([O-])OC[C@H](O)[C@@H](O)[C@@H](O)[C@H](O)CO
- NAD(+) [NAD(1−)]: CHEBI:57540; formula C21H26N7O14P2, charge -1; SMILES NC(=O)c1ccc[n+]([C@@H]2O[C@H](COP(=O)([O-])OP(=O)([O-])OC[C@H]3O[C@@H](n4cnc5c(N)ncnc54)[C@H](O)[C@@H]3O)[C@@H](O)[C@H]2O)c1
Right side:
- keto-L-tagatose 6-phosphate [keto-L-tagatose 6-phosphate(2−)]: CHEBI:134284; formula C6H11O9P, charge -2; SMILES O=C(CO)[C@H](O)[C@H](O)[C@@H](O)COP(=O)([O-])[O-]
- NADH [NADH(2−)]: CHEBI:57945; formula C21H27N7O14P2, charge -2; SMILES NC(=O)C1=CN([C@@H]2O[C@H](COP(=O)([O-])OP(=O)([O-])OC[C@H]3O[C@@H](n4cnc5c(N)ncnc54)[C@H](O)[C@@H]3O)[C@@H](O)[C@H]2O)C=CC1
- H(+) [hydron]: CHEBI:15378; formula H, charge 1; SMILES [H+]
Reaction SMILES (left to right): O=P([O-])([O-])OC[C@H](O)[C@@H](O)[C@@H](O)[C@H](O)CO.NC(=O)C1=CC=C[N+]([C@@H]2O[C@H](COP(=O)([O-])OP(=O)([O-])OC[C@H]3O[C@@H](N4C=NC5=C4N=CN=C5N)[C@H](O)[C@@H]3O)[C@@H](O)[C@H]2O)=C1>>O=C(CO)[C@H](O)[C@H](O)[C@@H](O)COP(=O)([O-])[O-].NC(=O)C1=CN([C@@H]2O[C@H](COP(=O)([O-])OP(=O)([O-])OC[C@H]3O[C@@H](N4C=NC5=C4N=CN=C5N)[C@H](O)[C@@H]3O)[C@@H](O)[C@H]2O)C=CC1.[H+]
Status: approved, chemically balanced.

Literature: PMID:7772602

These participants make up RHEA:15137: galactitol 1-phosphate + NAD(+) = keto-L-tagatose 6-phosphate + NADH + H(+)
Gene Ontology function: GO:0008868 galactitol-1-phosphate 5-dehydrogenase activity
Cross-references: EcoCyc 1.1.1.251-RXN; MetaCyc 1.1.1.251-RXN; KEGG R05147
